Pathway figure: Endocannabinoids and Precision Medicine for Mood Disorders and Suicide
Paper: Endocannabinoids and Precision Medicine for Mood Disorders and Suicide. Graziano Pinna. Front Psychiatry. 2021;12:658433. PMC8173054, F1
Automatic matches of the figure's words to Homo sapiens gene names (unchecked): NAPEPLD, TRPV1, GPR119, FAAH
Automatic matches of the figure's words to Mus musculus gene names (unchecked): Napepld, Trpv1, Gpr119, Faah

Caption: Schematic representation of the endocannabinoid system. Depicted are several biosynthetic and degradation pathways as well as endocannabinoid receptors that are involved in the action of the endocannabinoids, anandamide (AEA), 2-Arachidonoylglycerol (2-AG), and of the endocannabinoid-like ethanolamines, oleoylethanolamide (OEA) and N-palmitoylethanolamine (PEA). AEA, PEA, and OEA share the similar biosynthetic pathway after originating from membrane's phospholipids are synthesized post-synaptically by the action of the enzyme, N-acylphosphatidylethanolamine-specific phospholipase D (NAPE-PLD). 2-AG is instead produced by the action of the enzyme, diacylglycerol lipase (DAGL), prior to be secreted by post-synaptic terminals and act at pre-synaptic cannabinoid receptor type 1 (CB1) and G protein-coupled receptor 55 (GPR55). AEA, PEA, and OEA can act at membrane receptors or be taken up pre-synaptically through endocannabinoid membrane transporters (EMT). They can be degraded by the action of the enzyme, fatty acid amide hydrolase (FAAH) into ethanolamine and arachidonic acid (AA) pre-synaptically. These endocannabinoids influence each concentration by competing for the catalytic action of FAAH. For instance, increased levels of AEA can compete for the catalytic action of FAAH and thereby result in an increase of PEA and OEA levels or vice versa, PEA and, mostly, OEA by competing for FAAH catalytic action may increase AEA levels. PEA may also decrease FAAH expression and thereby elevate its own and the levels of OEA and AEA. 2-AG is instead degraded by monoacylglycerol lipase (MAGL) to glycerol and AA. While OEA and PEA fail to bind to the classic CB1 and CB2, they can influence the action of AEA at transient receptor potential channels of vanilloid type-1 (TRPV1). PEA may activate peroxisome proliferator-activated receptor-alpha (PPAR-α) as well as TPRV1. What makes the endocannabinoid system attractive for developing novel biomarkers concerns the fact that it is constituted by several components, including synthesizing and degrading enzymes to receptors and endogenous modulators and it is widely distributed in the brain. These neuromodulators are implicated in several mechanisms that regulate neuronal functions, including cognition and emotional behavioral regulation. Likewise, synthetic agents that stimulate endocannabinoid receptors or act on the degrading/biosynthetic enzyme constitute a valid pharmacological approach for treatment of several neuropsychiatric disorders. For instance, the action of AEA binding at CB1 and of PEA at PPAR-α has been associated with a fast improvement of emotional behavioral deficits, including aggressive behavior and impulsivity (, ), which are behavioral endophenotypes of human behavioral-traits of suicide risk. In humans, studies show higher CB1 and CB1-mediated G-protein activation in the dorsolateral prefrontal cortex (DLPFC) of suicide victims (). Studies conducted in alcoholic suicide victims have evidenced enhanced CB1 activation and increased AEA and 2-AG concentrations in the DLPFC (). Furthermore, CB1 expression was increased in the ventral striatum of suicide individuals who struggled with alcoholism (). Intriguingly, both FAAH expression and activity was found upregulated in post-mortem brain of suicide subjects (). Together, these findings underlie profound deficits within the endocannabinoid system. More studies are warranted to understand the precise role of endocannabinoid levels, their biosynthetic enzymes as well as their receptors (CB1 and PPAR-α) in suicide victims.
